C16-aldehyde (cpd16864) in ModelSEED biochemistry

Formed in:
- Sphinganine 1-phosphate <=> Phosphoethanolamine + C16-aldehyde (rxn12895)
- Phytosphingosine 1-phosphate <=> Phosphoethanolamine + C16-aldehyde (rxn12896)